EC 1.2.4.2: oxoglutarate dehydrogenase (succinyl-transferring) (BRENDA) (part 2 of 3)

Protein in Homo sapiens: studied in [Nemeria 2014, BRENDA reference 762763, Choi 2019b, Burch 2018]; OGDH (Q02218) [Choi 2019a]; OGDH (Q02218) (OGDH (Q02218): E1 component of the 2-oxoglutarate dehydrogenase complex) [Nemeria 2017]; DHTKD1 (Q96HY7), OGDH (Q02218) (DHTKD1 (Q96HY7), OGDH (Q02218): Q96HY7 i.e. E1 component of the 2-oxoadipate dehydrogenase complex, Q02218 i.e. E1 component of the 2-oxoglutarate dehydrogenase complex) [Nemeria 2018]
Natural substrates and products in Homo sapiens: 2-oxoglutarate + [dihydrolipoyllysine-residue succinyltransferase] lipoyllysine -> [dihydrolipoyllysine-residue succinyltransferase] S-succinyldihydrolipoyllysine + CO2 [Nemeria 2014, Nemeria 2017, BRENDA reference 762763, Choi 2019b, Nemeria 2018]
Substrates and products in Homo sapiens: 2-oxoadipate + 2,6-dichlorophenolindophenol -> ? + reduced 2,6-dichlorophenolindophenol [Nemeria 2017]; 2-oxoadipate + [dihydrolipoyllysine-residue succinyltransferase] lipoyllysine -> [dihydrolipoyllysine-residue succinyltransferase] S-glutaryldihydrolipoyllysine + CO2 [Nemeria 2017, Nemeria 2018]; 2-oxoglutarate + 2,6-dichlorophenolindophenol -> ? + reduced 2,6-dichlorophenolindophenol [Nemeria 2017]
Cofactors in Homo sapiens: thiamine diphosphate [Nemeria 2014, Nemeria 2017, Nemeria 2018]
Metals and ions in Homo sapiens: Mg2+ (2 mM used in assay conditions) [Nemeria 2014]
Inhibitors (-) in Homo sapiens: no inhibition of enzyme-specific activity is observed at concentrations of 2-oxoadipate up to 8 mM [Nemeria 2017]; succinylphosphonate [Nemeria 2018]
Ki in Homo sapiens: 0.38 mM for succinylphosphonate (at pH 7.0 and 37°C) [Nemeria 2018]
kcat in Homo sapiens: 3.5 s-1 for 2-oxoadipate (enzyme-specific activity, pH 7.5, 37°C) [Nemeria 2017]; 3.6 s-1 for 2-oxoadipate (overall-assay, pH 7.5, 37°C) [Nemeria 2017]; 4.2 s-1 for 2-oxoglutarate (enzyme-specific activity, pH 7.5, 37°C) [Nemeria 2017]; 18.4 s-1 for 2-oxoglutarate (overall-assay, pH 7.5, 37°C) [Nemeria 2017]; 21.3 s-1 for 2-oxoglutarate (at pH 7.0 and 37°C) [Nemeria 2018]
kcat/KM in Homo sapiens: 7 mM-1 s-1 for 2-oxoadipate (overall-assay, pH 7.5, 37°C) [Nemeria 2017]; 12.9 mM-1 s-1 for 2-oxoadipate (enzyme-specific activity, pH 7.5, 37°C) [Nemeria 2017]; 123 mM-1 s-1 for 2-oxoglutarate (overall-assay, pH 7.5, 37°C) [Nemeria 2017]; 247 mM-1 s-1 for 2-oxoglutarate (enzyme-specific activity, pH 7.5, 37°C) [Nemeria 2017]; 142 mM-1 s-1 for 2-oxoglutarate (at pH 7.0 and 37°C) [Nemeria 2018]
Function in Homo sapiens: physiological function (histone H2A.Z-deficient human HAP1 cells exhibit reduced chromatin-bound metabolic enzymes, accompanied with reduced posttranslational histone modifications, including acetylation and succinylation. Knockdown of OGDH diminishes histone H4 succinylation) [Choi 2019a]; metabolism (the enzyme creates an additional source of superoxide/hydrogen peroxide from 2-oxoadipate as alternative substrate) [Nemeria 2017]; physiological function (the OGDH complex behaves as a 2-oxoadipate dehydrogenase, in addition to its usual 2-oxoglutarate dehydrogenase activity. Human E1o by itself and when assembled into the OGDH complex can serve as a source of superoxide/H2O2 generation in mitochondria from 2-oxoadipate. A H2O2 generating activity from 2-oxoadipate of 2.668 nmol/min/mg hE1o is estimated for assembled OGDH complex and is more than 7fold higher than that with 2-oxoglutarate) [Nemeria 2017]; malfunction (enzyme knockdown diminishes histone H4K12 succinylation) [Choi 2019b]; physiological function (the 2-oxoadipate dehydrogenase E1a uses the dihydrolipoyl succinyltransferase (E2o) and the dihydrolipoyl dehydrogenase (E3) components of the tricarboxylic acid cycle 2-oxoglutarate dehydrogenase complex (OGDHc) for its activity. 2-Oxoglutarate and 2-oxoadipate can be oxidized by E1a, E1a displays an approximately 49fold preference in catalytic efficiency for 2-oxoadipate over 2-oxoglutarate. E1a forms the thiamidiphosphate-enamine radical from 2-oxoadipate in the oxidative half reaction, and may produce superoxide and H2O2 from decarboxylation of 2-oxoadipate in the forward physiological direction. Once assembled to complex with the same E2o and E3 components, the E1o and E1a display strikingly different regulation: both succinyl-CoA and glutaryl-CoA significantly reduced the E1o activity, but not the activity of E1a) [Nemeria 2018]
Localisation in Homo sapiens: nucleus [Choi 2019a, Choi 2019b]; mitochondrion [Nemeria 2017]
Source tissue in Homo sapiens: HAP-1 cell [Choi 2019a, Choi 2019b]; cardiac muscle fiber [Choi 2019b]; SW-480 cell [Choi 2019b]; SW-620 cell [Choi 2019b]; culture condition:CD34+ cell [Burch 2018]; hematopoietic stem cell [Burch 2018]
pH optimum in Homo sapiens: 7.5 [Nemeria 2017]
Cloning in Homo sapiens: expressed in Escherichia coli BL21(DE3) cells [Nemeria 2014]
Purification in Homo sapiens: nickel-Sepharose column chromatography [Nemeria 2014]
Names used in Homo sapiens: 2-oxoglutarate dehydrogenase complex E1 component [Nemeria 2014]; E1o [Nemeria 2014, Nemeria 2017, Nemeria 2018]; 2-oxoglutarate dehydrogenase complex [Nemeria 2017, Nemeria 2018]; OGDH [Nemeria 2017, Choi 2019b, Nemeria 2018]; OGDHC [Nemeria 2017, Nemeria 2018]; ThDP-dependent 2-oxoglutarate dehydrogenase [Nemeria 2017, Nemeria 2018]; alpha-ketoglutarate dehydrogenase complex [BRENDA reference 762763]; ELK (subunit) [BRENDA reference 762763]; KGDHC [BRENDA reference 762763]; KDH alpha-ketoglutarate dehydrogenase is composed of 3 subunits: oxoglutarate dehydrogenase (E1), dihydrolipoamide S-succinyltransferase (E2), and dihydrolipoamide dehydrogenase (E3) [Burch 2018]; Kdh E1 [Burch 2018]; DHTKD1 [Nemeria 2018]; E1a [Nemeria 2018]

Protein in Mus musculus: studied in [Burke 1987, Shi 2007, Choi 2019b]; wild-type mice, and knock-out mice deficient in dihydrolipoyl dehydrogenase [Starkov 2004]; Ogdh (Q60597) [Choi 2019a, Burch 2018]
Reaction and mechanism in Mus musculus: 2-oxoglutarate + [dihydrolipoyllysine-residue succinyltransferase] lipoyllysine = [dihydrolipoyllysine-residue succinyltransferase] S-succinyldihydrolipoyllysine + CO2 (the enzyme complex catalyzes the reaction : 2-oxoglutarate + CoA + NAD+--> succinyl-CoA + CO2 + NADH, the following partial reactions are catalyzed: 1. HOOC(CH2)2COCOOH + (thiamine diphosphate)-E1--> (HOOC(CH2)2 CHOH-thiamine-diphosphate)-E1 + CO2, 2. (HOOC(CH2)2CH OH-thiamine-diphosphate)-E1 + (LipS2)-E2--> (HOOC(CH)2 CO-(SLipSH))-E2 + (thiamine-diphosphate)-E1, 3. (HOOC(CH2)2CO-(SLipSH))-E2 + HSCoA--> (Lip(SH)2)-E2 + HOOC(CH2)2CO-SCoA, 4. (Lip(SH)2)-E2 + E3-FAD--> (LipS2)-E2 + reduced E3-FAD, 5. reduced E3-FAD + NAD+--> E3-FAD + NADH) [Burke 1987]
Natural substrates and products in Mus musculus: 2-oxoglutarate + [dihydrolipoyllysine-residue succinyltransferase] lipoyllysine => [dihydrolipoyllysine-residue succinyltransferase] S-succinyldihydrolipoyllysine + CO2 [Starkov 2004]; enzyme complex produces H2O2 in vivo, which is inhibited by NAD+ with the isolated enzyme complex and in mitochondria, physiological effects and regulation, overview [Starkov 2004]; 2-oxoglutarate + [dihydrolipoyllysine-residue succinyltransferase] lipoyllysine -> [dihydrolipoyllysine-residue succinyltransferase] S-succinyldihydrolipoyllysine + CO2 [Choi 2019b]
Substrates and products in Mus musculus: 2-oxoglutarate + lipoamide -> S-succinyldihydrolipoamide + CO2 [Burke 1987]; 2-oxoglutarate + [dihydrolipoyllysine-residue succinyltransferase] lipoyllysine -> [dihydrolipoyllysine-residue succinyltransferase] S-succinyldihydrolipoyllysine + CO2 [Shi 2007]
Cofactors in Mus musculus: NAD+ [Starkov 2004]; thiamine diphosphate [Starkov 2004]; thiamine diphosphate (thiamine deficiency reduces the activity of the alpha-ketoglutarate dehydrogenase complex) [Shi 2007]
Metals and ions in Mus musculus: Ca2+ [Starkov 2004]; Mg2+ [Starkov 2004]
Activators (+) in Mus musculus: rotenone (stimulates H2O2 production) [Starkov 2004]; thiamine diphosphate (exogenous) [Starkov 2004]
Function in Mus musculus: physiological function (histone H2A.Z-bound chromatin is associated with metabolic enzymes, oxoglutarate dehydrogenase (OGDH) and acetyl-CoA acyltransferase 2 (ACAA2) in the nucleus. OGDH and ACAA2 predominantly associate with H2A.Z-occupied transcription start sites and enhancers) [Choi 2019a]; malfunction (enzyme knockdown diminishes histone H4K12 succinylation) [Choi 2019b]; physiological function during late stages of erythropoiesis, cellular metabolism is remodeled so that glutamine is the precursor for 5-aminolevulinate following deamination to 2-oxoglutarate and conversion to succinyl-CoA by 2-oxoglutarate dehydrogenase without equilibration or passage through the TCA cycle. This may be facilitated by a direct interaction between 5-aminolevulinate synthase 2 and 2-oxoglutarate dehydrogenase. Succinate is not an effective precursor for heme [Burch 2018]
Localisation in Mus musculus: mitochondrion [Burke 1987, Starkov 2004, Shi 2007]; mitochondrial inner membrane [Starkov 2004]; nucleus [Choi 2019a, Choi 2019b]
Source tissue in Mus musculus: muscle (dystrophic skeletal muscle) [Burke 1987]; brain [Starkov 2004]; brain cortex [Shi 2007]; thalamic nucleus (submedial thalamic nucleus) [Shi 2007]; cardiac muscle fiber [Choi 2019b]; erythrocyte [Burch 2018]
Variants in Mus musculus: knock-out mice, deficient in dihydrolipoyl dehydrogenase, show reduced 2-oxoglutarate dehydrogenase activity and reduced H2O2 production [Starkov 2004]
pH optimum in Mus musculus: 7.4 (assay at) [Starkov 2004]
Temperature optimum in Mus musculus: 37 °C (assay at, H2O2 production) [Starkov 2004]
Names used in Mus musculus: alpha-ketoglutarate dehydrogenase multienzyme complex [Starkov 2004]; KGDHC [Starkov 2004]; E1k (part of the alpha-ketoglutarate dehydrogenase complex) [Shi 2007]; OGDH [Choi 2019b]

Protein in Sus scrofa: studied in [Tretter 2004, Mailloux 2016]
Natural substrates and products in Sus scrofa: 2-oxoglutarate + [dihydrolipoyllysine-residue succinyltransferase] lipoyllysine => [dihydrolipoyllysine-residue succinyltransferase] S-succinyldihydrolipoyllysine + CO2 [Tretter 2004]; enzyme also catalyzes the production of H2O2 from 2-oxoglutarate with CoA in absence of NAD+, which inhibits this reaction, enzyme is a target for reactive oxygen species and also contributes to generation of oxidative stress in mitochondria when NADH oxidation is impaired, overview [Tretter 2004]; 2-oxoglutarate + [dihydrolipoyllysine-residue succinyltransferase] lipoyllysine -> [dihydrolipoyllysine-residue succinyltransferase] S-succinyldihydrolipoyllysine + CO2 [Mailloux 2016]
Substrates and products in Sus scrofa: 2-oxoglutarate + CoA -> ? + H2O2 [Tretter 2004]
Cofactors in Sus scrofa: NAD+ [Tretter 2004]; thiamine diphosphate [Tretter 2004, Mailloux 2016]; FAD [Mailloux 2016]
Metals and ions in Sus scrofa: Ca2+ (activates both catalytic function and H2O2 production) [Tretter 2004]; Mg2+ [Tretter 2004]
Activators (+) in Sus scrofa: ADP [Tretter 2004]; NADH (stimulates H2O2 production reaction of the enzyme) [Tretter 2004]
Inhibitors (-) in Sus scrofa: H2O2 [Tretter 2004]; NAD+ (inhibits H2O2 production reaction of the enzyme) [Tretter 2004]
Function in Sus scrofa: physiological function (the enzyme is a potent source of reactive oxygen species in liver and cardiac tissue) [Mailloux 2016]
Localisation in Sus scrofa: mitochondrion [Tretter 2004, Mailloux 2016]
Source tissue in Sus scrofa: commercial preparation (from heart) [Tretter 2004]; heart [Tretter 2004, Mailloux 2016]; liver [Mailloux 2016]
pH optimum in Sus scrofa: 7.4 (assay at) [Tretter 2004]
Temperature optimum in Sus scrofa: 37 °C (assay at) [Tretter 2004]
Purification in Sus scrofa: enzyme is further purified from commercial pig heart preparation [Tretter 2004]
Names used in Sus scrofa: alpha-ketoglutarate dehydrogenase [Tretter 2004]; alpha-KGDH [Tretter 2004]; 2-oxoglutarate dehydrogenase [Mailloux 2016]; OGDH [Mailloux 2016]

Protein in Arabidopsis thaliana: At3g55410 (F4IWV2), MPA24.10 (Q9FLH2) (At3g55410 (F4IWV2): isoform 2-OGDH1; MPA24.10 (Q9FLH2): isoform 2-OGDH2) [Condori-Apfata 2019]
Natural substrates and products in Arabidopsis thaliana: 2-oxoglutarate + [dihydrolipoyllysine-residue succinyltransferase] lipoyllysine -> [dihydrolipoyllysine-residue succinyltransferase] S-succinyldihydrolipoyllysine + CO2 [Condori-Apfata 2019]
Function in Arabidopsis thaliana: malfunction (the lack in the expression of enzyme genes reduces respiratory rates and affects the photosynthesis) [Condori-Apfata 2019]; metabolism (isoform E1-OGDH1 is essential to the final 2-OGDH activity in leaves) [Condori-Apfata 2019]; physiological function (the enzyme modulates planth growth) [Condori-Apfata 2019]; physiological function (the enzyme modulates planth growth. In reproductive tissues isoform E1-OGDH2 is important in the control of the reserves production during seed development) [Condori-Apfata 2019]; physiological function (two genes encode for the E1 subunit of 2-OGDH. Insertion knockout mutant lines for each of the genes exhibit substantial reduction in both respiration and CO2 assimilation rates. Mutant lines exhibit reduced levels of chlorophylls and nitrate, increased levels of sucrose, malate and fumarate and minor changes in total protein and starch levels in leaves. Absence in expression of E1-OGDH2 gene does not affect the silique length, but decreased the number of seeds per silique. In seedlings lacking only the expression of E1-OGDH2 the root growth is invariant from that of wild type seedlings) [Condori-Apfata 2019]; physiological function (two genes encode for the E1 subunit of 2-OGDH. Insertion knockout mutant lines for each of the genes exhibit substantial reduction in both respiration and CO2 assimilation rates. Mutant lines exhibit reduced levels of chlorophylls and nitrate, increased levels of sucrose, malate and fumarate and minor changes in total protein and starch levels in leaves. E1-OGDH1 is important during early stages of seedling development, repression of the E1-OGDH1 gene leads to a significative reduction of silique length and the number of seeds per silique) [Condori-Apfata 2019]
Localisation in Arabidopsis thaliana: mitochondrion [Condori-Apfata 2019]
Source tissue in Arabidopsis thaliana: epidermis (guard cell-enriched epidermal fragments, higher expression levels of isoform 2-OGDH1 than isoform 2-OGDH2) [Condori-Apfata 2019]; flower [Condori-Apfata 2019]; flower (isoform E1-OGDH2 is slightly more expressed in cauline leaf and flowers) [Condori-Apfata 2019]; leaf (highest expression) [Condori-Apfata 2019]; leaf (young, mature, senescent leaves, lesaf blade and midrib, show higher expression levels of isoform 2-OGDH1 than isoform 2-OGDH2. Isoform E1-OGDH2 is slightly more expressed in cauline leaf and flowers) [Condori-Apfata 2019]; root [Condori-Apfata 2019]; root (higher expression levels of isoform 2-OGDH1 than isoform 2-OGDH2) [Condori-Apfata 2019]; seedling [Condori-Apfata 2019]; silique [Condori-Apfata 2019]
Names used in Arabidopsis thaliana: 2-OGDH E1 (E1 subunit of the 2-oxoglutarate dehydrogenase complex) [Condori-Apfata 2019]; 2-OGDH1 [Condori-Apfata 2019]; 2-OGDH2 [Condori-Apfata 2019]; At3g55410 [Condori-Apfata 2019]; E1-OGDH1 (isoform) [Condori-Apfata 2019]; E1-OGDH2 (isoform) [Condori-Apfata 2019]; MPA24.10 [Condori-Apfata 2019]

Protein in Cavia porcellus: studied in [Tretter 2004, Ambrus 2009]
Natural substrates and products in Cavia porcellus: 2-oxoglutarate + [dihydrolipoyllysine-residue succinyltransferase] lipoyllysine => [dihydrolipoyllysine-residue succinyltransferase] S-succinyldihydrolipoyllysine + CO2 [Tretter 2004]; enzyme also catalyzes the production of H2O2 in vivo, in vitro, and in situ from 2-oxoglutarate with CoA in absence of NAD+, which inhibits this reaction, enzyme is a atrget for reactive oxygen species and also contributes to generation of oxidative stress in mitochondria when NADH oxidation is impaired, overview [Tretter 2004]
Substrates and products in Cavia porcellus: 2-oxoglutarate + CoA -> ? + H2O2 [Tretter 2004]; 2-oxoglutarate + lipoamide -> S-succinyldihydrolipoamide + CO2 [Ambrus 2009]; 2-oxoglutarate + [dihydrolipoyllysine-residue succinyltransferase] lipoyllysine -> [dihydrolipoyllysine-residue succinyltransferase] S-succinyldihydrolipoyllysine + CO2 [Ambrus 2009]
Cofactors in Cavia porcellus: NAD+ [Tretter 2004, Ambrus 2009]; thiamine diphosphate [Tretter 2004, Ambrus 2009]
Metals and ions in Cavia porcellus: Ca2+ (activates both catalytic function and H2O2 production) [Tretter 2004]
Activators (+) in Cavia porcellus: NADH (stimulates H2O2 production reaction of the enzyme) [Tretter 2004]
Inhibitors (-) in Cavia porcellus: H2O2 [Tretter 2004]; NAD+ (inhibits H2O2 production reaction of the enzyme) [Tretter 2004]
Specific activity in Cavia porcellus: activity under different conditions in synaptosomes [Tretter 2004]
Localisation in Cavia porcellus: mitochondrion [Tretter 2004, Ambrus 2009]; synaptosome [Tretter 2004]
Source tissue in Cavia porcellus: brain cortex [Tretter 2004]; brain [Ambrus 2009]
pH optimum in Cavia porcellus: 7.4 (assay at, synaptosomes) [Tretter 2004]
Temperature optimum in Cavia porcellus: 37 °C (assay at, synaptosomes) [Tretter 2004]
Names used in Cavia porcellus: alpha-ketoglutarate dehydrogenase [Tretter 2004, Ambrus 2009]; alpha-KGDH [Tretter 2004]; alpha-KGDHC [Ambrus 2009]; E1 subunit of the alpha-ketoglutarate dehydrogenase complex [Ambrus 2009]

Protein in Corynebacterium glutamicum: studied in [Niebisch 2006, Hoffelder 2010]
Natural substrates and products in Corynebacterium glutamicum: 2-oxoglutarate + [dihydrolipoyllysine-residue succinyltransferase] lipoyllysine -> [dihydrolipoyllysine-residue succinyltransferase] S-succinyldihydrolipoyllysine + CO2 [Hoffelder 2010]; OdhA can utilize free dihydrodilipoamide to perform the E2 reaction specifically with succinyl-CoA. OdhA specifically catalyzes the E1 and E2 reaction to convert 2-oxoglutarate to succinyl-CoA but fully relies on the lipoyl residues provided by AceF involved in the reactions to convert pyruvate to acetyl-CoA [Hoffelder 2010]
Cofactors in Corynebacterium glutamicum: thiamine diphosphate (dependent on) [Hoffelder 2010]
Activators (+) in Corynebacterium glutamicum: AceF (acetyltransferase AceF) [Hoffelder 2010]
Inhibitors (-) in Corynebacterium glutamicum: OdhI (unphosphorylated OdhI strongly inhibits ODH activity) [Niebisch 2006]
Ki in Corynebacterium glutamicum: 0.0000024 mM for OdhI (unphosphorylated state) [Niebisch 2006]
KM in Corynebacterium glutamicum: 0.13 mM for 2-oxoglutarate (in 50 mM TES (pH 7.7), 10 mM MgCl2, 3 mM L-cysteine, 2 mM NAD+, 0.9 mM thiamine diphosphate, 0.05 mM chlorpromazine, and 1.5 mM 2-oxoglutarate, temperature not specified in the publication) [Hoffelder 2010]
Variants in Corynebacterium glutamicum: mutant deltapknG has a defect in glutamine utilization, which is abolished by additional deletion of odhI, mutant deltaodhI transformed with plasmid OdhI-T14A has a defect in glutamine utilization [Niebisch 2006]; H352C (the activity of the mutant is significantly reduced) [Hoffelder 2010]; H352C/Q356D (the mutations fully prevent succinyltransferase activity) [Hoffelder 2010]; Q356D (the activity of the mutant is slightly reduced) [Hoffelder 2010]; T294A (the mutant shows almost no activity) [Hoffelder 2010]
Molecular weight in Corynebacterium glutamicum: 140000 Da (OdhA, the E1 subunit of ODH) [Niebisch 2006]
Cloning in Corynebacterium glutamicum: expression in Escherichia coli DH5alpha [Niebisch 2006]
Purification in Corynebacterium glutamicum: by affinity chromatography, purification of OdhI-T14A leads to specific copurification of OdhA, the E1 subunit of ODH [Niebisch 2006]; Ni-NTA column chromatography [Hoffelder 2010]
Application in Corynebacterium glutamicum: industry (ODH is essential for glutamine utilization, regulatory mechanisms of reduced ODH activity that is essential for the industrial production of 1.5 million tons per year of glutamate with Corynebacterium glutamicum) [Niebisch 2006]
Names used in Corynebacterium glutamicum: 2-oxoglutarate dehydrogenase [Niebisch 2006]; 2-oxoglutarate dehydrogenase complex [Niebisch 2006]; ODH [Niebisch 2006, Hoffelder 2010]; OdhA [Hoffelder 2010]; oxoglutarate dehydrogenase [Hoffelder 2010]

Protein in Synechococcus sp. PCC 7002: B1XMM5 [Lei 2018]
Substrates and products in Synechococcus sp. PCC 7002: 2-oxoglutarate + [dihydrolipoyllysine-residue succinyltransferase] lipoyllysine -> [dihydrolipoyllysine-residue succinyltransferase] S-succinyldihydrolipoyllysine + CO2 [Lei 2018]; no substrates: pyruvic acid, benzoylformic acid, 2-oxopentanoic acid, 4-methyl-2-oxopentanoic acid and 3-methyl-2-oxobutanoic acid. The enzyme additionally displays low acetolactate synthase activity [Lei 2018]
Cofactors in Synechococcus sp. PCC 7002: thiamine diphosphate [Lei 2018]
Metals and ions in Synechococcus sp. PCC 7002: Ca2+ (1.8-2.3fold stimulation) [Lei 2018]; Mg2+ (2.3fold stimulation) [Lei 2018]; Mn2+ (1.8-2.3fold stimulation) [Lei 2018]
Inhibitors (-) in Synechococcus sp. PCC 7002: Co2+ (40-50% inhibition) [Lei 2018]; Cu2+ (40-50% inhibition) [Lei 2018]; Zn2+ (2 mM, loss of activity) [Lei 2018]
KM in Synechococcus sp. PCC 7002: 0.19 mM for 2-oxoglutarate (pH 7.0, 25°C) [Lei 2018]
kcat in Synechococcus sp. PCC 7002: 1.2 s-1 for 2-oxoglutarate (pH 7.0, 25°C) [Lei 2018]
kcat/KM in Synechococcus sp. PCC 7002: 6.3 mM-1 s-1 for 2-oxoglutarate (pH 7.0, 25°C) [Lei 2018]
Subunits in Synechococcus sp. PCC 7002: tetramer (4 * 60000, SDS-PAGE, 4 * 61667, calculated from sequence) [Lei 2018]
Molecular weight in Synechococcus sp. PCC 7002: 247000 Da (gel filtration) [Lei 2018]
pH optimum in Synechococcus sp. PCC 7002: 6.5-7 [Lei 2018]
pH range in Synechococcus sp. PCC 7002: 6 (34% residual activity) [Lei 2018]; 8 (17% residual activity) [Lei 2018]
Temperature optimum in Synechococcus sp. PCC 7002: 50 °C [Lei 2018]
Cloning in Synechococcus sp. PCC 7002: expression in Escherichia coli [Lei 2018]
Names used in Synechococcus sp. PCC 7002: ilvB [Lei 2018]

Protein in Mycolicibacterium smegmatis: kgd (A0R2B1) (kgd (A0R2B1): cf. EC 4.1.1.71, EC 2.2.1.5 and EC 2.3.1.61) [Wagner 2019]
Substrates and products in Mycolicibacterium smegmatis: 2-oxoglutarate + 2,6-dichlorophenolindophenol -> ? [Wagner 2019]
Cofactors in Mycolicibacterium smegmatis: thiamine diphosphate [Wagner 2019]; thiamine diphosphate (dependent on) [Wagner 2019]
Metals and ions in Mycolicibacterium smegmatis: Mg2+ (1 mM used in assay conditions) [Wagner 2019]
Inhibitors (-) in Mycolicibacterium smegmatis: phosphono ethyl succinyl phosphonate (competitive inhibitor) [Wagner 2019]; succinyl phosphonate (competitive inhibitor) [Wagner 2019]
Ki in Mycolicibacterium smegmatis: 0.043 mM for succinyl phosphonate (at pH 7.0 and 26°C) [Wagner 2019]; 0.043 mM for succinyl phosphonate (pH 7. 26°C) [Wagner 2019]; 0.88 mM for phosphono ethyl succinyl phosphonate (at pH 7.0 and 26°C) [Wagner 2019]; 0.88 mM for phosphono ethyl succinyl phosphonate (pH 7, 26°C) [Wagner 2019]
Variants in Mycolicibacterium smegmatis: E952Q (in this mutant the activation of thiamine diphosphate is impaired) [Wagner 2019]
Crystal structure in Mycolicibacterium smegmatis: enzyme in complex with phosphono ethyl succinyl phosphonate and/or succinyl phosphonate, hanging drop vapor diffusion method, using 2% (w/v) 2-methyl-2-propanol and 47% (w/v) 2-methyl-2,4-pentanediol [Wagner 2019]; in complex with inhibitors succinyl phosphonate, phosphono ethyl succinyl phosphonate. Crystallographic snapshots of the Michaelis-like complex, followed by the covalent adduction of the inhibitor to thiamin diphosphate, mimicking the pre-decarboxylation complex [Wagner 2019]
Cloning in Mycolicibacterium smegmatis: expressed in Escherichia coli [Wagner 2019]
Names used in Mycolicibacterium smegmatis: Kgd (thiamine diphosphate-dependent E1o component of the 2-oxoglutarate dehydrogenase complex) [Wagner 2019]; SucA [Wagner 2019]

Protein in Urocitellus richardsonii: Richardsons ground squirrel [Green 2020]
Natural substrates and products in Urocitellus richardsonii: 2-oxoglutarate + [dihydrolipoyllysine-residue succinyltransferase] lipoyllysine -> [dihydrolipoyllysine-residue succinyltransferase] S-succinyldihydrolipoyllysine + CO2 [Green 2020]
Metals and ions in Urocitellus richardsonii: Mg2+ (5 mM used in assay conditions) [Green 2020]
KM in Urocitellus richardsonii: 0.29 mM for 2-oxoglutarate (overall reaction, enzyme from euthermic animals, 22°C, pH 7.8) [Green 2020]; 0.29 mM for 2-oxoglutarate (overall reaction, enzyme from hibernating animals, 37°C, pH 7.8) [Green 2020]; 0.32 mM for 2-oxoglutarate (overall reaction, enzyme from euthermic animals, 37°C, pH 7.8) [Green 2020]; 0.38 mM for 2-oxoglutarate (overall reaction, enzyme from hibernating animals, 22°C, pH 7.8) [Green 2020]; 0.4 mM for 2-oxoglutarate (overall reaction, enzyme from hibernating animals, 5°C, pH 7.8) [Green 2020]; 0.45 mM for 2-oxoglutarate (overall reaction, enzyme from euthermic animals, 5°C, pH 7.8) [Green 2020]
Specific activity in Urocitellus richardsonii: 252 µmol/min/mg (pH 7.8, 22°C, overall reaction of the complex) [Green 2020]
Function in Urocitellus richardsonii: physiological function (enzymes purified from skeletal muscle of euthermic and hibernating ground squirrels are evaluated at 5°C, 22°C, and 37 °C. The enzyme complex from hibernator muscle at all temperatures compared with euthermic controls exhibits a decreased affinity for CoA as well as reduced activation by Ca2+ ions at 5°C from both euthermic and hibernating conditions. The E1, E2 and E3 enzymes of the complex (OGDH, DLST, DLD) all show elevated phosphotyrosine content during hibernation as well as increased ADP-ribosylation and succinylation of hibernator OGDH) [Green 2020]
Source tissue in Urocitellus richardsonii: skeletal muscle [Green 2020]
Subunits in Urocitellus richardsonii: x * 116000, SDS-PAGE [Green 2020]
Purification in Urocitellus richardsonii: partial purification by 2% and 6% PEG (w/v) precipitations and Sephacryl S-400 gel filtration [Green 2020]; partially purified from skeletal muscle of euthermic and hibernating ground squirrels [Green 2020]
Names used in Urocitellus richardsonii: OGDH (E1 subunit of the alpha-ketoglutarate dehydrogenase complex) [Green 2020]

Protein in Salmonella enterica subsp. enterica serovar Typhimurium: sucA (O87668) (strain ATCC 14028, gene ogdh, enzyme E1o is a component of the 2-oxoglutarate dehydrogenase multienzyme complex) [Kim 2003]
Natural substrates and products in Salmonella enterica subsp. enterica serovar Typhimurium: 2-oxoglutarate + [dihydrolipoyllysine-residue succinyltransferase] lipoyllysine => [dihydrolipoyllysine-residue succinyltransferase] S-succinyldihydrolipoyllysine + CO2 [Kim 2003]
Cofactors in Salmonella enterica subsp. enterica serovar Typhimurium: NAD+ [Kim 2003]; thiamine diphosphate (prosthetic group) [Kim 2003]
Localisation in Salmonella enterica subsp. enterica serovar Typhimurium: mitochondrion [Kim 2003]
Subunits in Salmonella enterica subsp. enterica serovar Typhimurium: x * 110000, about, E1o component, sequence calculation, x * 30000, recombinant N-terminal catalytic domain, SDS-PAGE [Kim 2003]; the catalytic domain of E1o is located at the N-terminus [Kim 2003]
Molecular weight in Salmonella enterica subsp. enterica serovar Typhimurium: 30000 Da (x * 110000, about, E1o component, sequence calculation, x * 30000, recombinant N-terminal catalytic domain, SDS-PAGE) [Kim 2003]; 110000 Da (x * 110000, about, E1o component, sequence calculation, x * 30000, recombinant N-terminal catalytic domain, SDS-PAGE) [Kim 2003]
Cloning in Salmonella enterica subsp. enterica serovar Typhimurium: gene ogdh, library screening, complementation of an enzyme-deficient Escherichia coli mutant strain JRG72, DNA and amino acid sequence determination and analysis, functional expression of full-length enzyme and N-terminal catalytic domain in Escherichia coli strain JM109 [Kim 2003]
Names used in Salmonella enterica subsp. enterica serovar Typhimurium: 2-oxoglutarate dehydrogenase [Kim 2003]; E1o (component of the 2-oxoglutarate dehydrogenase multienzyme complex) [Kim 2003]; OGDH [Kim 2003]

References:
[Burke 1987] Burke, L.A.; Heffron, J.J.A. Isocitrate and oxoglutarate dehydrogenase activities of murine dystrophic skeletal muscle (1987), Biochem. Soc. Trans., 15, 233-234.
[Kim 2003] Kim, C.H. Catalytic domain of Salmonella typhimurium 2-oxoglutarate dehydrogenase is localized in N-terminal region (2003), J. Mol. Catal. B, 26, 193-200.
[Tretter 2004] Tretter, L.; Adam-Vizi, V. Generation of reactive oxygen species in the reaction catalyzed by alpha-ketoglutarate dehydrogenase (2004), J. Neurosci., 24, 7771-7778.
[Starkov 2004] Starkov, A.A.; Fiskum, G.; Chinopoulos, C.; Lorenzo, B.J.; Browne, S.E.; Patel, M.S.; Beal, M.F. Mitochondrial alpha-ketoglutarate dehydrogenase complex generates reactive oxygen species (2004), J. Neurosci., 24, 7779-7788.
[Niebisch 2006] Niebisch, A.; Kabus, A.; Schultz, C.; Weil, B.; Bott, M. Corynebacterial protein kinase G controls 2-oxoglutarate dehydrogenase activity via the phosphorylation status of the OdhI protein (2006), J. Biol. Chem., 281, 12300-12307.
[Shi 2007] Shi, Q.; Karuppagounder, S.S.; Xu, H.; Pechman, D.; Chen, H.; Gibson, G.E. Responses of the mitochondrial alpha-ketoglutarate dehydrogenase complex to thiamine deficiency may contribute to regional selective vulnerability (2007), Neurochem. Int., 50, 921-931.
[Ambrus 2009] Ambrus, A.; Tretter, L.; Adam-Vizi, V. Inhibition of the alpha-ketoglutarate dehydrogenase-mediated reactive oxygen species generation by lipoic acid (2009), J. Neurochem., 109 Suppl 1, 222-229.
[Hoffelder 2010] Hoffelder, M.; Raasch, K.; van Ooyen, J.; Eggeling, L. The E2 domain of OdhA of Corynebacterium glutamicum has succinyltransferase activity dependent on lipoyl residues of the acetyltransferase AceF (2010), J. Bacteriol., 192, 5203-5211.
[Mailloux 2016] Mailloux, R.J.; Gardiner, D.; OBrien, M. 2-Oxoglutarate dehydrogenase is a more significant source of O2(-)/H2O2 than pyruvate dehydrogenase in cardiac and liver tissue (2016), Free Radic. Biol. Med., 97, 501-512.
[Nemeria 2014] Nemeria, N.S.; Ambrus, A.; Patel, H.; Gerfen, G.; Adam-Vizi, V.; Tretter, L.; Zhou, J.; Wang, J.; Jordan, F. Human 2-oxoglutarate dehydrogenase complex E1 component forms a thiamin-derived radical by aerobic oxidation of the enamine intermediate (2014), J. Biol. Chem., 289, 29859-29873.
[Lei 2018] Lei, G.; Wang, X.; Lai, C.; Li, Z.M.; Zhang, W.; Xie, C.; Wang, F.; Wu, X.; Li, Z. Expression and biochemical characterization of alpha-ketoglutarate decarboxylase from cyanobacterium Synechococcus sp. PCC7002 (2018), Int. J. Biol. Macromol., 114, 188-193 .
[Choi 2019a] Choi, S.; Pfleger, J.; Jeon, Y.; Yang, Z.; He, M.; Shin, H.; Sayed, D.; Astrof, S.; Abdellatif, M. Oxoglutarate dehydrogenase and acetyl-CoA acyltransferase 2 selectively associate with H2A.Z-occupied promoters and are required for histone modifications (2019), Biochim. Biophys. Acta, 1862, 194436 .
[Nemeria 2017] Nemeria, N.S.; Gerfen, G.; Guevara, E.; Nareddy, P.R.; Szostak, M.; Jordan, F. The human Krebs cycle 2-oxoglutarate dehydrogenase complex creates an additional source of superoxide/hydrogen peroxide from 2-oxoadipate as alternative substrate (2017), Free Radic. Biol. Med., 108, 644-654 .
[Condori-Apfata 2019] Condori-Apfata, J.A.; Batista-Silva, W.; Medeiros, D.B.; Vargas, J.R.; Valente, L.M.L.; Heyneke, E.; Perez-Diaz, J.L.; Fernie, A.R.; Araujo, W.L.; Nunes-Nesi, A. The Arabidopsis E1 subunit of the 2-oxoglutarate dehydrogenase complex modulates plant growth and seed production (2019), Plant Mol. Biol., 101, 183-202 .
[BRENDA reference 762763] BRENDA reference 762763 
[Choi 2019b] Choi, S.; Pfleger, J.; Jeon, Y.H.; Yang, Z.; He, M.; Shin, H.; Sayed, D.; Astrof, S.; Abdellatif, M. Oxoglutarate dehydrogenase and acetyl-CoA acyltransferase 2 selectively associate with H2A.Z-occupied promoters and are required for histone modifications (2019), Biochim. Biophys. Acta Gene Regul. Mech., 1862, 194436 .
[Green 2020] Green, S.R.; Storey, K.B. Regulation of the alpha-ketoglutarate dehydrogenasecomplex during hibernation in a small mammal, the Richardsons ground squirrel (Urocitellus richardsonii) (2020), Biochim. Biophys. Acta Proteins Proteom., 1868, 140448 .
[Burch 2018] Burch, J.S.; Marcero, J.R.; Maschek, J.A.; Cox, J.E.; Jackson, L.K.; Medlock, A.E.; Phillips, J.D.; Dailey, H.A. Glutamine via alpha-ketoglutarate dehydrogenase provides succinyl-CoA for heme synthesis during erythropoiesis (2018), Blood, 132, 987-998 .
[Nemeria 2018] Nemeria, N.S.; Gerfen, G.; Nareddy, P.R.; Yang, L.; Zhang, X.; Szostak, M.; Jordan, F. The mitochondrial 2-oxoadipate and 2-oxoglutarate dehydrogenase complexes share their E2 and E3 components for their function and both generate reactive oxygen species (2018), Free Radic. Biol. Med., 115, 136-145 .
[Wagner 2019] Wagner, T.; Boyko, A.; Alzari, P.M.; Bunik, V.I.; Bellinzoni, M. Conformational transitions in the active site of mycobacterial 2-oxoglutarate dehydrogenase upon binding phosphonate analogues of 2-oxoglutarate From a Michaelis-like complex to ThDP adducts (2019), J. Struct. Biol., 208, 182-190 .